(2E,11Z)-eicosadienoyl-CoA + H2O = (3S)-hydroxy-(11Z)-eicosenoyl-CoA
Rhea reaction RHEA:83067

Participants:
- (2E,11Z)-eicosadienoyl-CoA [(2E,11Z)-icosadienoyl-CoA(4−)]: CHEBI:76388; formula C41H66N7O17P3S, charge -4; SMILES CCCCCCCC/C=C\CCCCCCC/C=C/C(=O)SCCNC(=O)CCNC(=O)[C@H](O)C(C)(C)COP(=O)([O-])OP(=O)([O-])OC[C@H]1O[C@@H](n2cnc3c(N)ncnc32)[C@H](O)[C@@H]1OP(=O)([O-])[O-]
- H2O [water]: CHEBI:15377; formula H2O, charge 0; SMILES O
- (3S)-hydroxy-(11Z)-eicosenoyl-CoA [(3S,11Z)-3-hydroxyicosenoyl-CoA(4−)]: CHEBI:232717; formula C41H68N7O18P3S, charge -4; SMILES CCCCCCCC/C=C\CCCCCCC[C@H](O)CC(=O)SCCNC(=O)CCNC(=O)[C@H](O)C(C)(C)COP(=O)([O-])OP(=O)([O-])OC[C@H]1O[C@@H](n2cnc3c(N)ncnc32)[C@H](O)[C@@H]1OP(=O)([O-])[O-]
Reaction SMILES (left to right): CCCCCCCC/C=C\CCCCCCC/C=C/C(=O)SCCNC(=O)CCNC(=O)[C@H](O)C(C)(C)COP(=O)([O-])OP(=O)([O-])OC[C@H]1O[C@@H](N2C=NC3=C2N=CN=C3N)[C@H](O)[C@@H]1OP(=O)([O-])[O-].[H]O[H]>>CCCCCCCC/C=C\CCCCCCC[C@H](O)CC(=O)SCCNC(=O)CCNC(=O)[C@H](O)C(C)(C)COP(=O)([O-])OP(=O)([O-])OC[C@H]1O[C@@H](N2C=NC3=C2N=CN=C3N)[C@H](O)[C@@H]1OP(=O)([O-])[O-]
Status: preliminary, chemically balanced.
Gene Ontology function: GO:0018812 3-hydroxyacyl-CoA dehydratase activity
Comment: Inferred from experimental evidence in parent RHEA:78915.
Specific form of: a long-chain (3S)-3-hydroxy fatty acyl-CoA = a long-chain (2E)-enoyl-CoA + H2O (RHEA:78915)

Enzymes curated in Swiss-Prot (4 proteins, 4 organisms):
- Homo sapiens (Human): HADHA, Trifunctional enzyme subunit alpha, mitochondrial (P40939; physiological direction left-to-right; curator inference; PMID:1550553, PMID:38372965, PMID:8135828, PMID:8163672)
- Mus musculus (Mouse): Hadha, Trifunctional enzyme subunit alpha, mitochondrial (Q8BMS1; physiological direction left-to-right; by similarity)
- Rattus norvegicus (Rat): Hadha, Trifunctional enzyme subunit alpha, mitochondrial (Q64428; physiological direction left-to-right; by similarity)
- Sus scrofa (Pig): HADHA, Trifunctional enzyme subunit alpha, mitochondrial (Q29554; physiological direction left-to-right; by similarity)

Literature: PMID:26474213
